Left side:
- (2E,6E,10E,14E)-geranylfarnesyl diphosphate [all-trans-pentaprenyl diphosphate(3−)]: CHEBI:57907; formula C25H41O7P2, charge -3; SMILES CC(C)=CCC/C(C)=C/CC/C(C)=C/CC/C(C)=C/CC/C(C)=C/COP(=O)([O-])OP(=O)([O-])[O-]
Right side:
- fusoxypene C: CHEBI:191387; formula C25H40, charge 0; SMILES C/C1=C\C[C@]2(C)CC[C@@H](C(C)C)[C@H]2C/C=C(\C)[C@@H]2CC[C@@H](C)/C2=C/C1
- diphosphate [diphosphate(3−)]: CHEBI:33019; formula HO7P2, charge -3; SMILES O=P([O-])([O-])OP(=O)([O-])O
Reaction SMILES (left to right): CC(C)=CCC/C(C)=C/CC/C(C)=C/CC/C(C)=C/CC/C(C)=C/COP(=O)([O-])OP(=O)([O-])[O-]>>[H][C@@]12CC[C@@H](C)/C1=C/C/C(C)=C/C[C@]1(C)CC[C@@H](C(C)C)[C@@]1([H])C/C=C/2C.O=P([O-])([O-])OP(=O)([O-])O
Status: approved, chemically balanced.

Enzymes curated in Swiss-Prot (1 proteins, 1 organisms):
- Fusarium oxysporum (Fusarium vascular wilt): Fusoxypene synthase (P9WER6; physiological direction left-to-right; experimental; PMID:34085529)

Literature: PMID:34085529

These participants make up RHEA:71987: (2E,6E,10E,14E)-geranylfarnesyl diphosphate = fusoxypene C + diphosphate
